S-methyl-5'-thioadenosine Degradation

ModelSEED biochemistry holds 5 reactions in this class.

Broader classes: Nucleoside and Nucleotide Degradation; Degradation/Utilization/Assimilation

Pathways whose reactions all fall in this class (4):
- S-methyl-5'-thioadenosine degradation I (2 reactions)
- S-methyl-5'-thioadenosine degradation II (1 reactions)
- S-methyl-5'-thioadenosine degradation III (2 reactions)
- S-methyl-5'-thioadenosine degradation IV (1 reactions)